Tetraisopropylpyrophosphamide
Equus caballus, Comparative Toxicogenomics Database, MeSH D013770

Effects on cell and tissue processes:
- Tetraisopropylpyrophosphamide results in decreased cholinesterase activity, in Plasma (PMID 32795450)
